Organism: Mus musculus

Receptors in cell-cell communication lists:
Gpr17 (Uracil nucleotide/cysteinyl leukotriene receptor): listed by MEBOCOST; metabolite receptor
P2ry14 (P2Y purinoceptor 14): listed by MEBOCOST; metabolite receptor

Ligand: Uridine diphosphategalactose